Pathway figure: Biomimetic diversity-oriented synthesis of benzannulated medium rings via ring expansion
Paper: Biomimetic diversity-oriented synthesis of benzannulated medium rings via ring expansion. Renato A. Bauer, et al. Nat Chem Biol. 2013 Jan;9(1):21-29. PMC3556477, Figure 1

Caption: (a) Proposed biosynthetic route and biomimetic synthesis of protostephanine. (b) Biomimetic syntheses of (homo)erythrina alkaloids, (pathway A) and alternative dienone–phenol rearrangement (1,2-alkyl shift) pathway leading to a homoaporphine scaffold (pathway B). (c) Biomimetic oxidative dearomatization–ring-expanding rearomatization (ODRE) approach to benzannulated medium ring synthesis. NMO, N-methyl morpholine, N-oxide; TBS, tert-butyldimethylsilyl.
